Caption: MDM phagosome network identified in (A) HIV-1-infected and (B) HIV-1-infected with URMC-099 and nanoATV treated cells. Proteins identified were compared against uninfected MDM cultures (p<0.05). The acquired profiles were analyzed through the bioinformatics tools DAVID and KEGG Pathway. Statistical significance was determined using a p-value <0.05. Proteins in red and blue, display up- and down- regulation, respectively. Proteins in green belong to the phagosome network and not deregulated by ATV treatment. URMC-099 deregulates phagosomal protein expressions in human MDM. The proteomics data were based on experiments conducted from 4 donor MDMs. MDM were treated with 100μM nanoATV for 16 hours with 0, 1, 10 or 100 ng/mL URMC-099. HIV-1ADA infection was performed at (C) day 0 or (D) day 5 after drug treatment. Cell lysates were collected on day 7 following infection. Expression of Rab5, Rab7, STAT1, and LAMP1 were determined by Western blot in URMC-099/nanoATV treated MDM. Results are from a representative experiment. Western blots were performed in duplicates from 2 donor MDMs.
Paper: The Mixed Lineage Kinase-3 Inhibitor URMC-099 Improves Therapeutic Outcomes for Long-Acting Antiretroviral Therapy. Gang Zhang, et al. Nanomedicine. ;12(1):109-122. PMC4728028, F3
Pathway figure: Mixed Lineage Kinase-3 Inhibitor URMC-099 Improves Therapeutic Outcomes for Long-Acting Antiretroviral Therapy
